Pathway figure: Expression of the NCRs and their Ligands
Paper: The Natural Cytotoxicity Receptors in Health and Disease. Alexander David Barrow, et al. Front Immunol. 2019;10:909. PMC6514059, Figure 2
Automatic matches of the figure's words to Homo sapiens gene names (unchecked): PCNA, NID1, IL15, IL2, CFP

Caption: Expression of the NCRs and their Ligands. Schematic representation of the expression of the NCRs on NK cells and the NCR ligands by tumors (green) or pathogens or cells infected with pathogens (light blue). NKp30 and NKp46 are expressed by resting (pink) as well as activated (orange) NK cells, whereas NKp44 is only expressed by NK cells activated with IL-2 or IL-15 (arrow). PCNA, BAT3 and NKp44L are nuclear proteins but the pathways whereby they become expressed on the surface of tumor cells remain to be identified. NKp44L is a splice variant of the Mixed-lineage leukemia 5 (MLL5) protein encoding a C-terminal modification reported to mediate cell-surface expression of NKp44L on tumor cells. Similarly, the pathway whereby vimentin becomes expressed on the surface of M. tuberculosis infected cells also remains to be described.
